Organism: Arabidopsis thaliana
Source: AraCyc PMN 17

Steps:
1. NADH + H2O => (R)-NADHX (spontaneous)
2. (R)-NADHX => (S)-NADHX (EC 5.1.99.6)
   enzyme: pyridoxamine-phosphate oxidase, encoded by AT5G49970; evidence: PMID 17224143. Note: The cDNA encoding pyridoxine (pyridoxamine) 5'-phosphate oxidase (AtPPOX), the bifunctional enzyme catalyzing the oxidative conversion of both pyridoxamine 5'-phosphate (PMP) and pyridoxine 5'-phosphate (PNP) to pyridoxal 5'-phosphate (PLP) has been identified and partially characterized in Arabidopsis thaliana. The molecular function of the enzyme was confirmed by characterizing the recombinant protein expressed in and purified from E. coli as well as through functional complementation of a PPOX knock-out mutant of yeast [PMID 17224143].
3. NADH + H2O => (S)-NADHX (spontaneous)
4. ATP + (S)-NADHX => H+ + phosphate + NADH + ADP (EC 4.2.1.93)
   enzyme: ATP-dependent NAD(P)H-hydrate dehydratase, encoded by AT5G19150
   follows step 2

Genes (2): PPOX, AT5G19150

The pathway described above is: NADH repair (eukaryotes)

Identifier: PWY-6938
Pathway class: Generation of Precursor Metabolite and Energy
References: PMID 3061454, 21994945

Summary:
Supporting evidence for this pathway in Arabidopsis thaliana col: Enzyme(s) that catalyzes one or more of the key reactions in this pathway were predicted in Arabidopsis thaliana col. Summary from MetaCyc: Studies in the 1950s have shown that glyceraldehyde 3-phosphate dehydrogenase slowly catalyzes the formation of a hydrated form of NADH, called NADHX, from NADH [PMID 13174589]. The equilibrium of this hydration reaction is in favor (100/1) of the hydrated form [PMID 3061454], making the reaction virtually irreversible. In addition, NADHX can be formed spontaneously from NADH under slightly acidic conditions. NADHX and NADPHX are inhibitors of several dehydrogenases [PMID 9851831] and it is thus important to eliminate them. This is achieved by the enzyme ATP-dependent NAD(P)H-hydrate dehydratase which has been originally described from yeast. Upon identification of the yeast enzyme it was found that homologs are found in the overwhelming majority of eukaryotes and prokaryotes. The human and yeast enzymes also accept (S)-NADPHX, with higher maximal activity [PMID 21994945]. Since both (R)-NADHX and (S)-NADHX are formed, but ATP-dependent NAD(P)H-hydrate dehydratase can only accept the S-form, the R form needs to be epimerized to the S-form before it can converted back to NADH. This is achieved by the enzyme NADHX epimerase [PMID 21994945]. The two enzymes are encoded by two different genes in yeast and humans. Many prokaryotes possess an ADP-dependent bifunctional enzyme that catalyzes both reactions [PMID 21994945] (see NADH repair (prokaryotes)).
